(+/-)-2-(4'-Isobutylphenyl)propionitrile
KEGG compound C04469

## Properties
Formula: C13H17N
Exact mass: 187.1361
Mol weight: 187.28

## Cross-references
CAS: 99148-34-2
PubChem: 7092
ChEBI: 27415
J-GLOBAL: J2.751.160K
